Organism: Homo sapiens
Source: CellChatDB v2

Ligand -> receptor pairs (+ joins subunits):
1. SEMA6D -> PLXNA1+KDR (cell-cell contact; PMID 22325954)
2. SEMA6D -> PLXNA1+TREM2+TYROBP (cell-cell contact; PMID 22325954)
3. SEMA6D -> PLXNA1 (cell-cell contact; PMID 27533782)
4. SEMA6A -> PLXNA2 (cell-cell contact; PMID 27533782)
5. SEMA6B -> PLXNA2 (cell-cell contact; PMID 27533782)
6. SEMA6A -> PLXNA4 (cell-cell contact; PMID 27533782)
7. SEMA6B -> PLXNA4 (cell-cell contact; PMID 27533782)

Ligand-side genes: SEMA6A (Semaphorin-6A); SEMA6B (Semaphorin-6B); SEMA6D (Semaphorin-6D)
Receptor genes: KDR (Vascular endothelial growth factor receptor 2); PLXNA1 (Plexin-A1); PLXNA2 (Plexin-A2); PLXNA4 (Plexin-A4); TREM2 (Triggering receptor expressed on myeloid cells 2); TYROBP (TYRO protein tyrosine kinase-binding protein)

Signalling family: SEMA6 signalling